One subsystem of iND750, a genome-scale metabolic model of Saccharomyces cerevisiae S288C: 1 reaction.

reaction | equation | compartment | EC | gene rule | PMID
Mannitol-1-phosphate 5-dehydrogenase | D-Mannitol 1-phosphate + NAD+ ⇌ D-Fructose 6-phosphate + H+ + NADH | cytosol | 1.1.1.17 | - | -

Subsystem: Mannitol Metabolism